Organism: Clostridium novyi (strain NT)

Member: Phosphate propanoyltransferase, gene pduL (NT01CX_0491), UniProt A0Q2W0, EC 2.3.1.222
  propanoyl-CoA + phosphate = propanoyl phosphate + CoA [RHEA:28046]
  Cofactors: Zn(2+)
  Location: Bacterial microcompartment

Pathway: 1,2-propanediol degradation (polyol metabolism) in Clostridium novyi (strain NT).
